# Fatty Acid Beta-Oxidation II (SMP0012060, PW012922)

Organism: Arabidopsis thaliana
Category: Metabolite Pathway / Metabolic

## Description
Beta-oxidation is the catabolic process of the break down of fatty acid molecules in peroxisomes in plants to produce acetyl-CoA to enter the citric acid cycle. Co-enzyme NADH is also generated by the pathway for use in the electron transport chain. The pathway is named after the oxidation of the beta carbon of the fatty acid to a carbonyl group. Multiple different degradation routes exist and this is an offshoot of the core oxidation cycle for unsaturated fatty acids with cis-double bonds on odd-number carbons. After two rounds of core beta oxidation, such fatty acids are converted into cis-5-enoyl-CoA and enter this degradation pathway thereby exiting the core oxidation pathway. This exit is marked by their conversion into a trans-2,cis-5-dienoyl-CoA catalyzed by an acyl coenzyme A oxidase. Second, a yet not elucidated dodecenoyl-CoA isomerase (coloured orange in the image) is theorized to catalyze the conversion of a trans2,cis-5-dienoyl-CoA into a trans3,cis-5-dienoyl-CoA. Third, delta3,5-delta2,4-dienoyl-CoA isomerase catalyzes the conversion of a trans3,cis-5-dienoyl-CoA into a trans-2,trans-4-dienoyl-CoA. Fourth, 2,4-dienoyl-CoA reductase is theorized to catalyze the converesion of a trans-2,trans-4-dienoyl-CoA into a trans-3-enoyl-CoA. Fifth, delta3, delta2-enoyl-CoA isomerase catalyzes the conversion of a a trans-3-enoyl-CoA into a trans-2-enoyl-CoA for re-entry into the core beta oxidation pathway to complete degradation.

## Steps
1. Oxygen + cis-5-enoyl-CoA => Hydrogen peroxide + trans2,cis-5-dienoyl-CoA; catalysed by acyl coenzyme A oxidase (ACX1); EC 1.3.3.6; in Peroxisome
2. trans2,cis-5-dienoyl-CoA => trans3,cis-5-dienoyl-CoA; catalysed by delta3, delta2-enoyl-CoA isomerase (ECI1); EC 5.3.3.8; in Peroxisome
3. trans3,cis-5-dienoyl-CoA => trans-2,trans-4-dienoyl-CoA; catalysed by dodecenoyl-CoA isomerase (?); EC 5.3.3.8; in Peroxisome
4. trans-2,trans-4-dienoyl-CoA + NADPH => trans-3-enoyl-CoA + NADP; catalysed by 2,4-dienoyl-CoA reductase (At3g12800); EC 1.3.1.34; in Peroxisome
5. trans-3-enoyl-CoA <=> a trans-2-enoyl-CoA; catalysed by delta3, delta2-enoyl-CoA isomerase (ECI1); in Peroxisome

## Linked pathways
Fatty Acid Beta-Oxidation I (SMP0012062) via a trans-2-enoyl-CoA, cis-5-enoyl-CoA

## Proteins
delta3, delta2-enoyl-CoA isomerase (ECI1, O04469); acyl coenzyme A oxidase (ACX1, O65202); dodecenoyl-CoA isomerase (?, Z0Z000); 2,4-dienoyl-CoA reductase (At3g12800, Q9LTV6)

## Metabolites
Hydrogen peroxide; NADP; NADPH; Oxygen; a trans-2-enoyl-CoA; cis-5-enoyl-CoA; trans-2,trans-4-dienoyl-CoA; trans-3-enoyl-CoA; trans2,cis-5-dienoyl-CoA; trans3,cis-5-dienoyl-CoA

## References
PMID 16040662, PMID 18657232, PMID 10571860, PMID 9461215, PMID 10617198